ZDB-PUB-180227-6
GO-CAM causal activity model. Organism: Danio rerio.

Activities:
1. activity of lpar2b [PMID 29479307]
   is causally upstream of or within posterior lateral line development [PMID 29479307]

Gene products: lpar2b